mathematical approach to model the protein interactions regulating the transition from the G1 phase to the phase of DNA synthesis. Model is encoded by matthieu Maire and submitted to BioModels by krishna kumar tiwari.
Publication: Variability in the timing of G(1)/S transition. | Chiorino G, Lupi M | Mathematical biosciences , 1/ 2002 , Volume 177-178 , pages: 85-101 , PubMed ID: 11965250 | Biomathematics Unit, Laboratory of Cancer Pharmacogenomics, Edo Tempia Foundation-SENDO, via Malta 3, 13900 Biella, Italy. [e-mail removed] | Cell cycle duration and phase transition times are not fixed, even within homogeneous cell populations growing under optimal environmental conditions. We investigate G(1) phase variability from the molecular point of view and propose a mathematical approach to model the protein interactions regulating the transition from the G(1) phase to the phase of DNA synthesis. The mathematical model has some connections with flow cytometry experimental data.

Format: SBML (L2V4)

Annotations: isDescribedBy (1 statement); PubMed 11965250; hasProperty (1 statement); Mathematical Modelling Ontology Ordinary differential equation model

This describes Chiorino2002 - G1/S transition model (BioModels MODEL2003180003).